Organism: Homo sapiens

Regulation collected from pathway and interaction resources:
- FOXP3 (Forkhead box protein P3) regulates transcription of [this gene product] [HTRIdb; PMID 20554955]

Intercellular roles and location: intracellular

Target: DYNLT4
Identifier: Q5JR98
Protein name: Dynein light chain Tctex-type 4